iAT_PLT_636: Extracellular exchange
Organism: Homo sapiens
96 reactions.

Boundary reactions, extracellular space, both ways: L-Isoleucine; 1-alkyl 2-acteylglycerol 3-phosphocholine (homo sapiens); Inosine; Myo-Inositol; Hypoxanthine; Histamine extracellular; L-Histidine; Hexadecanoate (n-C16:0); Bicarbonate; Hydrogen peroxide; H2O; H+; Reduced glutathione; Oxidized glutathione; Glycine betaine; Glycine; L-Glutamate; L-Glutamine; D-Glucose; GDP; D-Galactose; D-Fructose; Fe2+; Dopamine 3-O-sulfate; Dopamine; Dehydroascorbate; Cytidine; L-Cysteine; Hydrogen cyanide; Creatine cytosol; CO2; Carbon monoxide; Citrate; Choline; Calcium; Bilirubin cytosol; L-Aspartate; L-Asparagine; L-Valine; L-Ascorbate; L-Arginine; Arachidonic acid; AMP; L-Alanine; Adrenaline; ADPribose; ADP; Adenosine; Adenine; Acetate; L Cystine; 4-Nitrophenyl sulfate; 4-Nitrophenol; 4-Hydroxyphenylacetate; 3',5'-Cyclic GMP; Uridine; Urea; Urate; Uracil; L-Tyrosine; Tyramine O-sulfate; Thromboxane A2; Thiosulfate; L-Tryptophan; Thymidine; Thymine; Thiocyanate; Succinate; Serotonin; Sphingosine 1-phosphate; Sphingosylphosphorylcholine (homo sapiens); Sulfate; L-Serine; Pyruvate; Prostaglandin D2; L-Proline; Phosphate; Protoheme; Alpha-N-Phenylacetyl-L-glutamine; L-Phenylalanine; Ornithine; Octadecenoate (n-C18:1); Octadecanoate (n-C18:0); Superoxide anion; O2; Sulfate derivative of norepinephrine; Nitric oxide; Ammonium; Nicotinamide; Nicotinamide adenine dinucleotide; Sodium; L-Methionine; L-Lysine; Linoleic acid (all cis C18:2) n-6; Leukotriene F4 cytosol; L-Lactate.